Reactions with no subsystem in an organism that the file does not name (part 2 of 8)
Subsystem of OptFlux repository model EctoGEM-1.0, a genome-scale metabolic model of an organism that the file does not name. It holds 1866 reactions.

- metacyc:CPD-4211 + metacyc:DELTA3-ISOPENTENYL-PP ⇌ metacyc:GERANYL-PP + metacyc:PPI in the cell. metacyc:GPPSYN-RXN, no gene assigned.
- metacyc:FARNESYL-PP + metacyc:DELTA3-ISOPENTENYL-PP ⇌ metacyc:PPI + metacyc:CPD0-1028 in the cell. metacyc:RXN0-5180, no gene assigned.
- metacyc:PROT-CYS + metacyc:GERANYLGERANYL-PP ⇌ metacyc:PPI + metacyc:S-GERANYLGERANYL-PROTEIN in the cell. metacyc:RXN-3701, no gene assigned.
- metacyc:IMP + metacyc:PPI ⇌ metacyc:HYPOXANTHINE + metacyc:PRPP in the cell. metacyc:HYPOXANPRIBOSYLTRAN-RXN, no gene assigned.
- metacyc:NIACINE + metacyc:PRPP + metacyc:PROTON → metacyc:PPI + metacyc:NICOTINATE_NUCLEOTIDE in the cell. metacyc:NICOTINATEPRIBOSYLTRANS-RXN, no gene assigned.
- metacyc:FARNESYL-PP + 8 metacyc:DELTA3-ISOPENTENYL-PP ⇌ metacyc:UNDECAPRENYL-DIPHOSPHATE + 8 metacyc:PPI in the cell. metacyc:RXN-8999, no gene assigned.
- metacyc:PPI + metacyc:WATER → metacyc:PROTON + 2 metacyc:Pi in the cell. metacyc:INORGPYROPHOSPHAT-RXN, no gene assigned.
- metacyc:DUTP + 2 metacyc:WATER ⇌ metacyc:DUMP + 2 metacyc:Pi + 2 metacyc:PROTON in the cell. metacyc:RXN-14199, no gene assigned.
- metacyc:DGDP + metacyc:WATER ⇌ metacyc:DGMP + metacyc:Pi + metacyc:PROTON in the cell. metacyc:RXN-14218, no gene assigned.
- metacyc:NAD-P-OR-NOP + metacyc:GAP + metacyc:Pi ⇌ metacyc:NADH-P-OR-NOP + metacyc:DPG + metacyc:PROTON in the cell. metacyc:GAPDHSYNEC-RXN, no gene assigned.
- metacyc:NADPH + metacyc:PROTON + metacyc:NN-DIMETHYLANILINE + metacyc:OXYGEN-MOLECULE ⇌ metacyc:NADP + metacyc:WATER + metacyc:NN-DIMETHYLANILINE-N-OXIDE in the cell. metacyc:1.14.13.8-RXN, no gene assigned.
- metacyc:PHOSPHATIDYLCHOLINE + metacyc:WATER → metacyc:Fatty-Acids + metacyc:PROTON + metacyc:2-Acylglycero-Phosphocholines in the cell. metacyc:PHOSPHOLIPASE-A1-RXN, no gene assigned.
- metacyc:NADH + metacyc:PROTON + metacyc:HYDRPHENYLAC-CPD → metacyc:CPD3O-4151 + metacyc:NAD in the cell. metacyc:RXN3O-4113, no gene assigned.
- metacyc:ACETALD + metacyc:NAD + metacyc:WATER → metacyc:ACET + metacyc:NADH + 2 metacyc:PROTON in the cell. metacyc:RXN66-3, no gene assigned.
- metacyc:WATER + metacyc:L-1-GLYCEROPHOSPHORYLETHANOL-AMINE ⇌ metacyc:GLYCEROL-3P + metacyc:PROTON + metacyc:ETHANOL-AMINE in the cell. metacyc:RXN-14160, no gene assigned.
- metacyc:ATP + metacyc:ETHANOL-AMINE → metacyc:ADP + metacyc:PHOSPHORYL-ETHANOLAMINE + metacyc:PROTON in the cell. metacyc:ETHANOLAMINE-KINASE-RXN, no gene assigned.
- metacyc:CTP + metacyc:PROTON + metacyc:PHOSPHORYL-ETHANOLAMINE → metacyc:CDP-ETHANOLAMINE + metacyc:PPI in the cell. metacyc:2.7.7.14-RXN, no gene assigned.
- metacyc:GERANYL-PP + metacyc:DELTA3-ISOPENTENYL-PP ⇌ metacyc:FARNESYL-PP + metacyc:PPI in the cell. metacyc:FPPSYN-RXN, no gene assigned.
- metacyc:CPD-464 ⇌ metacyc:PHYTOENE + metacyc:PPI in the cell. metacyc:RXN-12245, no gene assigned.
- metacyc:Deoxynucleotides + metacyc:DEOXYNUCLEOTIDESM + metacyc:ATP ⇌ metacyc:AMP + metacyc:Deoxynucleotides + metacyc:PPI in the cell. metacyc:DNA-LIGASE-ATP-RXN, no gene assigned.
- metacyc:UTP + metacyc:GLC-1-P + metacyc:PROTON ⇌ metacyc:UDP-GLUCOSE + metacyc:PPI in the cell. metacyc:GLUC1PURIDYLTRANS-RXN, no gene assigned.
- metacyc:Polyisoprenyl-Diphosphates + metacyc:4-hydroxybenzoate ⇌ metacyc:PPI + metacyc:4-Hydroxy-3-polyprenylbenzoates in the cell. metacyc:RXN-11368, no gene assigned.
- metacyc:GMP + metacyc:PPI ⇌ metacyc:GUANINE + metacyc:PRPP in the cell. metacyc:GUANPRIBOSYLTRAN-RXN, no gene assigned.
- metacyc:ATP + metacyc:RIBOSE-5P ⇌ metacyc:AMP + metacyc:PRPP + metacyc:PROTON in the cell. metacyc:PRPPSYN-RXN, no gene assigned.
- metacyc:NADH + metacyc:PROTON + metacyc:CPD-7036 → metacyc:CPD-7037 + metacyc:NAD in the cell. metacyc:RXN-7706, no gene assigned.
- metacyc:NAD + metacyc:WATER + metacyc:5-HYDROXYINDOLE_ACETALDEHYDE → metacyc:NADH + metacyc:5-HYDROXYINDOLE_ACETATE + 2 metacyc:PROTON in the cell. metacyc:RXN-10780, no gene assigned.
- metacyc:CPD-6442 + metacyc:WATER ⇌ metacyc:METOH + metacyc:PROTON + metacyc:CPD-110 in the cell. metacyc:RXNQT-4366, no gene assigned.
- metacyc:2-3-4-Saturated-L-Phosphatidates + metacyc:CTP + metacyc:PROTON → metacyc:PPI + metacyc:CDP-2-3-4-Saturated-Diacylglycerols in the cell. metacyc:RXN0-5515, no gene assigned.
- metacyc:mRNAs + metacyc:ATP ⇌ metacyc:PPI + metacyc:mRNAs in the cell. metacyc:POLYNUCLEOTIDE-ADENYLYLTRANSFERASE-RXN, no gene assigned.
- metacyc:RNA-Holder + metacyc:Nucleoside-Triphosphates ⇌ metacyc:PPI + metacyc:RNA-Holder in the cell. metacyc:RNA-DIRECTED-RNA-POLYMERASE-RXN, no gene assigned.
- metacyc:Ribonucleotides + metacyc:ATP ⇌ metacyc:Ribonucleotides + metacyc:PPI + metacyc:AMP in the cell. metacyc:RNA-LIGASE-ATP-RXN, no gene assigned.
- metacyc:RNA-Holder + metacyc:Nucleoside-Triphosphates ⇌ metacyc:PPI + metacyc:RNA-Holder in the cell. metacyc:DNA-DIRECTED-RNA-POLYMERASE-RXN, no gene assigned.
- metacyc:p-his-tRNAS + metacyc:ATP + metacyc:GTP ⇌ metacyc:AMP + metacyc:pppGp-his-tRNAs + metacyc:PPI in the cell. metacyc:RXN-12502, no gene assigned.
- metacyc:p-his-tRNAS + metacyc:ATP ⇌ metacyc:PPI + metacyc:App-his-tRNAs in the cell. metacyc:RXN-12503, no gene assigned.
- metacyc:ATP + metacyc:GLT + metacyc:PROTON + metacyc:GLX-tRNAs ⇌ metacyc:GLUTAMYL-GLX-TRNAS + metacyc:PPI + metacyc:AMP in the cell. metacyc:6.1.1.24-RXN, no gene assigned.
- metacyc:Deoxy-Ribonucleoside-Triphosphates + metacyc:DNA-N ⇌ metacyc:DNA-N + metacyc:PPI in the cell. metacyc:DNA-DIRECTED-DNA-POLYMERASE-RXN, no gene assigned.
- metacyc:BIOTIN + metacyc:ATP + metacyc:BCCP-monomers ⇌ metacyc:AMP + metacyc:BCCP-biotin-monomers + metacyc:PPI in the cell. metacyc:BIOTINLIG-RXN, no gene assigned.
- metacyc:ATP + metacyc:apo-Transcarboxylases + metacyc:BIOTIN ⇌ metacyc:AMP + metacyc:PPI + metacyc:holo-Transcarboxylases in the cell. metacyc:6.3.4.9-RXN, no gene assigned.
- metacyc:Protein-L-lysine + metacyc:ATP + metacyc:Ubiquitins ⇌ metacyc:PROTEIN-N-UBIQUITYL-LYSINE + metacyc:AMP + metacyc:PPI in the cell. metacyc:UBIQUITIN--PROTEIN-LIGASE-RXN, no gene assigned.
- metacyc:BIOTIN + metacyc:ATP + metacyc:Apo-Propionyl-CoA-CO2-ligases ⇌ metacyc:AMP + metacyc:Propionyl-CoA-CO2-ligases + metacyc:PPI in the cell. metacyc:6.3.4.10-RXN, no gene assigned.
- metacyc:ADP + metacyc:GDP ⇌ metacyc:GTP + metacyc:AMP in the cell. metacyc:RXN-14074, no gene assigned.
- metacyc:GTP → metacyc:PPI + metacyc:PRECURSOR-Z in the cell. metacyc:RXN-8340, no gene assigned.
- 2 metacyc:Thiocarboxylated-MPT-synthases + metacyc:WATER + metacyc:PRECURSOR-Z → 2 metacyc:MPT-Synthases + metacyc:CPD-4 in the cell. metacyc:RXN-8342, no gene assigned.
- metacyc:ATP + metacyc:PROTON + metacyc:CPD-4 → metacyc:PPI + metacyc:CPD-8122 in the cell. metacyc:RXN-8344, no gene assigned.
- metacyc:PROTON + metacyc:CPD-3 + metacyc:CPD-8122 → metacyc:AMP + metacyc:CPD-8123 + metacyc:WATER in the cell. metacyc:RXN-8348, no gene assigned.
- metacyc:CPD-7417 + metacyc:WATER → metacyc:GLC + metacyc:CPD-7418 in the cell. metacyc:RXN-8036, no gene assigned.
- metacyc:SCOPOLIN + metacyc:WATER ⇌ metacyc:GLC + metacyc:SCOPOLETIN in the cell. metacyc:RXN-14179, no gene assigned.
- metacyc:ATP + metacyc:GLC ⇌ metacyc:ADP + metacyc:GLC-6-P + metacyc:PROTON in the cell. metacyc:GLUCOKIN-RXN, no gene assigned.
- metacyc:NAD + metacyc:2-D-THREO-HYDROXY-3-CARBOXY-ISOCAPROATE ⇌ metacyc:NADH + metacyc:PROTON + metacyc:CPD-7100 in the cell. metacyc:3-ISOPROPYLMALDEHYDROG-RXN, no gene assigned.
- metacyc:PROTON + metacyc:CPD-7100 → metacyc:2K-4CH3-PENTANOATE + metacyc:CARBON-DIOXIDE in the cell. metacyc:RXN-7800, no gene assigned.
- metacyc:LEU + metacyc:2-KETOGLUTARATE ⇌ metacyc:GLT + metacyc:2K-4CH3-PENTANOATE in the cell. metacyc:BRANCHED-CHAINAMINOTRANSFERLEU-RXN, no gene assigned.
- metacyc:BCAA-dehydrogenase-lipoyl + metacyc:PROTON + metacyc:2K-4CH3-PENTANOATE ⇌ metacyc:CARBON-DIOXIDE + metacyc:BCAA-dehydrogenase-3MB-DH-lipoyl in the cell. metacyc:KETOISOCAPROATE-RXN, no gene assigned.
- metacyc:NAD-P-OR-NOP + metacyc:CPD-5846 ⇌ metacyc:NADH-P-OR-NOP + metacyc:CARBON-DIOXIDE + metacyc:4-ALPHA-METHYL-5-ALPHA-CHOLEST-7-EN-3-ON in the cell. metacyc:1.1.1.170-RXN, no gene assigned.
- metacyc:H2CO3 ⇌ metacyc:CARBON-DIOXIDE + metacyc:WATER in the cell. metacyc:CARBODEHYDRAT-RXN, no gene assigned.
- metacyc:CPD0-1158 + metacyc:WATER → metacyc:CPD0-1159 + metacyc:CO-A + metacyc:PROTON in the cell. metacyc:RXN0-5390, no gene assigned.
- metacyc:NAD + metacyc:CO-A + metacyc:2-KETO-ISOVALERATE → metacyc:ISOBUTYRYL-COA + metacyc:NADH + metacyc:CARBON-DIOXIDE in the cell. metacyc:1.2.1.25-RXN, no gene assigned.
- metacyc:NAD + metacyc:CO-A + metacyc:2-KETO-3-METHYL-VALERATE ⇌ metacyc:NADH + metacyc:CARBON-DIOXIDE + metacyc:2-METHYL-BUTYRYL-COA in the cell. metacyc:2KETO-3METHYLVALERATE-RXN, no gene assigned.
- metacyc:Protein-L-Aspartates + metacyc:2-KETOGLUTARATE + metacyc:OXYGEN-MOLECULE ⇌ metacyc:SUC + metacyc:Peptide-3-hydroxy-L-Aspartates + metacyc:CARBON-DIOXIDE in the cell. metacyc:PEPTIDE-ASPARTATE-BETA-DIOXYGENASE-RXN, no gene assigned.
- metacyc:PRO + metacyc:2-KETOGLUTARATE + metacyc:OXYGEN-MOLECULE ⇌ metacyc:SUC + metacyc:CARBON-DIOXIDE + metacyc:4-HYDROXY-L-PROLINE in the cell. metacyc:RXN490-3641, no gene assigned.
- metacyc:PROCOLLAGEN-L-PROLINE + metacyc:2-KETOGLUTARATE + metacyc:OXYGEN-MOLECULE ⇌ metacyc:SUC + metacyc:CPD-6321 + metacyc:CARBON-DIOXIDE in the cell. metacyc:1.14.11.2-RXN, no gene assigned.
- metacyc:GLY + metacyc:NAD + metacyc:THF ⇌ metacyc:NADH + metacyc:METHYLENE-THF + metacyc:CARBON-DIOXIDE + metacyc:AMMONIA + metacyc:PROTON in the cell. metacyc:GCVMULTI-RXN, no gene assigned.
- metacyc:ATP + metacyc:L-ASPARTATE + metacyc:AMMONIA → metacyc:AMP + metacyc:PPI + metacyc:ASN in the cell. metacyc:ASNSYNA-RXN, no gene assigned.
- metacyc:ASN + metacyc:WATER → metacyc:L-ASPARTATE + metacyc:PROTON + metacyc:AMMONIA in the cell. metacyc:ASPARAGHYD-RXN, no gene assigned.
- metacyc:XANTHOSINE-5-PHOSPHATE + metacyc:ATP + metacyc:AMMONIA → metacyc:AMP + metacyc:PROTON + metacyc:PPI + metacyc:GMP in the cell. metacyc:GMP-SYN-NH3-RXN, no gene assigned.
- metacyc:L-GLUTAMATE_GAMMA-SEMIALDEHYDE ⇌ metacyc:L-DELTA1-PYRROLINE_5-CARBOXYLATE + metacyc:WATER + metacyc:PROTON in the cell. metacyc:SPONTPRO-RXN, no gene assigned.
- metacyc:CPD-14407 + metacyc:WATER → metacyc:CPD-8120 + metacyc:CO-A + metacyc:PROTON in the cell. metacyc:RXN-13435, no gene assigned.
- metacyc:ATP + metacyc:CPD-14927 + metacyc:CO-A → metacyc:AMP + metacyc:CPD-14928 + metacyc:PPI in the cell. metacyc:RXN66-480, no gene assigned.
- metacyc:NADPH + metacyc:PROTON + metacyc:CPD-14928 → metacyc:CPD-206 + metacyc:NADP in the cell. metacyc:RXN66-482, no gene assigned.
- metacyc:THREO-DS-ISO-CITRATE + metacyc:NADP → metacyc:NADPH + metacyc:PROTON + metacyc:OXALO-SUCCINATE in the cell. metacyc:RXN-9951, no gene assigned.
- metacyc:PROTON + metacyc:OXALO-SUCCINATE → metacyc:2-KETOGLUTARATE + metacyc:CARBON-DIOXIDE in the cell. metacyc:RXN-8642, no gene assigned.
- metacyc:3beta-hydroxy-4alpha-carboxy-sterols + metacyc:NAD-P-OR-NOP ⇌ metacyc:3-Oxosteroids + metacyc:CARBON-DIOXIDE + metacyc:NADH-P-OR-NOP in the cell. metacyc:RXN-13926, no gene assigned.
- metacyc:PROTON + metacyc:PREPHENATE ⇌ metacyc:PHENYL-PYRUVATE + metacyc:CARBON-DIOXIDE + metacyc:WATER in the cell. metacyc:PREPHENATEDEHYDRAT-RXN, no gene assigned.
- metacyc:CPD-14926 + metacyc:NAD + metacyc:WATER → metacyc:CPD-14927 + 2 metacyc:PROTON + metacyc:NADH in the cell. metacyc:RXN66-479, no gene assigned.
- metacyc:Ubiquinones + metacyc:NADH + 5 metacyc:PROTON ⇌ metacyc:Ubiquinols + metacyc:NAD + 4 metacyc:PROTON in the cell. metacyc:NADH-DEHYDROG-A-RXN, no gene assigned.
- metacyc:OXYGEN-MOLECULE + metacyc:NADPH + metacyc:PROTON + metacyc:13-HYDROXY-MAGNESIUM-PROTOPORP → metacyc:NADP + 2 metacyc:WATER + metacyc:131-OXO-MAGNESIUM-PROTOPORPHYRIN-IX-13-M in the cell. metacyc:RXN-5283, no gene assigned.
- metacyc:INDOLE_ACETALDEHYDE + metacyc:NAD + metacyc:WATER → metacyc:INDOLE ACETATE AUXIN + 2 metacyc:PROTON + metacyc:NADH in the cell. metacyc:RXN-10715, no gene assigned.
- metacyc:Saturated-Fatty-Acyl-CoA + metacyc:PROTON + metacyc:ETF-Oxidized → metacyc:TRANS-D2-ENOYL-COA + metacyc:ETF-Reduced in the cell. metacyc:ACYLCOADEHYDROG-RXN, no gene assigned.
- metacyc:Medium-Chain-234-Saturated-acyl-CoAs + metacyc:ETF-Oxidized ⇌ metacyc:ETF-Reduced + metacyc:medium-Chain-Trans-23-Dehydroacyl-CoA in the cell. metacyc:RXN-11734, no gene assigned.
- metacyc:ETF-Oxidized + metacyc:2-METHYL-BUTYRYL-COA ⇌ metacyc:CPD-1083 + metacyc:ETF-Reduced in the cell. metacyc:2-METHYLACYL-COA-DEHYDROGENASE-RXN, no gene assigned.
- metacyc:2-METHYL-3-HYDROXY-BUTYRYL-COA ⇌ metacyc:CPD-1083 + metacyc:WATER in the cell. metacyc:TIGLYLCOA-HYDROXY-RXN, no gene assigned.
- metacyc:PARAOXON + metacyc:WATER → metacyc:P-NITROPHENOL + metacyc:DIETHYLPHOSPHATE + 2 metacyc:PROTON in the cell. metacyc:RXN-8746, no gene assigned.
- metacyc:NAD + metacyc:CPD0-2171 ⇌ metacyc:NADH + metacyc:CPD-10284 + metacyc:PROTON in the cell. metacyc:RXN-12507, no gene assigned.
- metacyc:CPD-698 + metacyc:PROTON + metacyc:NADPH → metacyc:CPD-709 + metacyc:NADP in the cell. metacyc:RXN-711, no gene assigned.
- metacyc:NADP + metacyc:METHYLENE-THF ⇌ metacyc:5-10-METHENYL-THF + metacyc:NADPH in the cell. metacyc:METHYLENETHFDEHYDROG-NADP-RXN, no gene assigned.
- metacyc:OXYGEN-MOLECULE + metacyc:NADPH + metacyc:PROTON + metacyc:LANOSTEROL → metacyc:NADP + metacyc:WATER + metacyc:CPD-4568 in the cell. metacyc:RXN66-303, no gene assigned.
- metacyc:Reduced-Flavoproteins + metacyc:OXYGEN-MOLECULE + metacyc:CPD-3481 ⇌ metacyc:CPD-3483 + metacyc:Oxidized-Flavoproteins + metacyc:WATER in the cell. metacyc:RXN66-181, no gene assigned.
- metacyc:Bleomycins + metacyc:WATER ⇌ metacyc:Deamido-bleomycins in the cell. metacyc:3.4.22.40-RXN, no gene assigned.
- metacyc:STEAROYL-COA + metacyc:WATER → metacyc:STEARIC_ACID + metacyc:PROTON + metacyc:CO-A in the cell. metacyc:RXN-9624, no gene assigned.
- metacyc:CPD-7257 + metacyc:CO-A → metacyc:PROPIONYL-COA + metacyc:CPD-202 in the cell. metacyc:2.3.1.176-RXN, no gene assigned.
- metacyc:ETF-Oxidized + metacyc:PROPIONYL-COA → metacyc:ACRYLYL-COA + metacyc:ETF-Reduced in the cell. metacyc:PROPCOASYN-RXN, no gene assigned.
- metacyc:3-HYDROXY-PROPIONYL-COA ⇌ metacyc:ACRYLYL-COA + metacyc:WATER in the cell. metacyc:RXN-6383, no gene assigned.
- metacyc:CPD-504 + metacyc:WATER → metacyc:Fatty-Acids + metacyc:GLYCEROL + metacyc:PROTON in the cell. metacyc:3.1.1.23-RXN, no gene assigned.
- metacyc:CPD-239 + metacyc:OXYGEN-MOLECULE ⇌ metacyc:PROTON + metacyc:HYPOTAURINE in the cell. metacyc:CYSTEAMINE-DIOXYGENASE-RXN, no gene assigned.
- metacyc:PROTON + metacyc:PALMITYL-COA + metacyc:MALONYL-COA → metacyc:CPD-10260 + metacyc:CARBON-DIOXIDE + metacyc:CO-A in the cell. metacyc:RXN-9543, no gene assigned.
- 2 metacyc:PROTON + metacyc:PHOSPHORIBOSYL-CARBOXY-AMINOIMIDAZOLE ⇌ metacyc:CARBON-DIOXIDE + metacyc:5-PHOSPHORIBOSYL-5-AMINOIMIDAZOLE in the cell. metacyc:AIRCARBOXY-RXN, no gene assigned.
- 2 metacyc:PYRUVATE + metacyc:PROTON ⇌ metacyc:CARBON-DIOXIDE + metacyc:2-ACETO-LACTATE in the cell. metacyc:ACETOLACTSYN-RXN, no gene assigned.
- metacyc:NADP + metacyc:DIOH-ISOVALERATE ⇌ metacyc:NADPH + metacyc:PROTON + metacyc:2-ACETO-LACTATE in the cell. metacyc:ACETOLACTREDUCTOISOM-RXN, no gene assigned.
- metacyc:CPD-7418 + metacyc:PROTON → metacyc:WATER + metacyc:COUMARIN in the cell. metacyc:RXN-8037, no gene assigned.
- metacyc:SALICYLALDEHYDE + metacyc:NAD + metacyc:WATER → metacyc:NADH + metacyc:CPD-110 + 2 metacyc:PROTON in the cell. metacyc:1.2.1.65-RXN, no gene assigned.
- 2 metacyc:NADH-P-OR-NOP + metacyc:CPD1F-130 + 2 metacyc:PROTON + 2 metacyc:OXYGEN-MOLECULE ⇌ 2 metacyc:NAD-P-OR-NOP + metacyc:CPD1F-133 + 2 metacyc:WATER in the cell. metacyc:RXN-13193, no gene assigned.
- metacyc:PHOSPHATIDYLCHOLINE + metacyc:WATER → metacyc:Fatty-Acids + metacyc:PROTON + metacyc:2-Lysophosphatidylcholines in the cell. metacyc:PHOSPHOLIPASE-A2-RXN, no gene assigned.
- metacyc:NADH + metacyc:PROTON + metacyc:5-HYDROXYINDOLE_ACETALDEHYDE → metacyc:NAD + metacyc:CPD-11671 in the cell. metacyc:RXN-10781, no gene assigned.
- metacyc:CPD-11671 + metacyc:PAPS → metacyc:PROTON + metacyc:CPD-11674 + metacyc:3-5-ADP in the cell. metacyc:RXN-10782, no gene assigned.
- metacyc:A-GALACTOSYLCERAMIDE + metacyc:PAPS ⇌ metacyc:GALACTOSYLCERAMIDE-SULFATE + metacyc:3-5-ADP + metacyc:PROTON in the cell. metacyc:GALACTOSYLCERAMIDE-SULFOTRANSFERASE-RXN, no gene assigned.
- metacyc:Aryl-Alcohol + metacyc:PAPS ⇌ metacyc:3-5-ADP + metacyc:Aryl-sulfates in the cell. metacyc:ARYL-SULFOTRANSFERASE-RXN, no gene assigned.
- metacyc:Ox-Thioredoxin + metacyc:SO3 + metacyc:3-5-ADP + 2 metacyc:PROTON ⇌ metacyc:Red-Thioredoxin + metacyc:PAPS in the cell. metacyc:1.8.4.8-RXN, no gene assigned.
- metacyc:CPD-12014 + metacyc:PAPS → metacyc:CPD-12015 + metacyc:3-5-ADP in the cell. metacyc:RXN-11058, no gene assigned.
- metacyc:N-ACETYL-SEROTONIN + metacyc:PAPS → metacyc:CPD-12017 + metacyc:3-5-ADP in the cell. metacyc:RXN-11059, no gene assigned.
- metacyc:L-THYROXINE + metacyc:PAPS → metacyc:PROTON + metacyc:3-5-ADP + metacyc:CPD-11407 in the cell. metacyc:RXN-10614, no gene assigned.
- metacyc:PROTON + metacyc:CL- + metacyc:HYDROGEN-PEROXIDE + metacyc:RH ⇌ 2 metacyc:WATER + metacyc:Chlorides in the cell. metacyc:CHLORIDE-PEROXIDASE-RXN, no gene assigned.
- metacyc:WATER + metacyc:MANNITOL-1P → metacyc:Pi + metacyc:MANNITOL in the cell. metacyc:MANNITOL-1-PHOSPHATASE-RXN, no gene assigned.
- metacyc:4-PHOSPHONOOXY-THREONINE + metacyc:WATER ⇌ metacyc:Pi + metacyc:CPD0-2189 in the cell. metacyc:RXN-14125, no gene assigned.
- metacyc:ATP + metacyc:WATER ⇌ metacyc:ADP + metacyc:Pi + metacyc:PROTON in the cell. metacyc:3.6.4.9-RXN, no gene assigned.
- metacyc:ATP + metacyc:ADP + metacyc:PROTON ⇌ metacyc:ADENOSYL-P4 + metacyc:Pi in the cell. metacyc:ATP-ADENYLYLTRANSFERASE-RXN, no gene assigned.
- metacyc:Phosphoserines + metacyc:PROTON + metacyc:WATER ⇌ metacyc:Serines + metacyc:Pi in the cell. metacyc:PSERPHOSPHA-RXN, no gene assigned.
- metacyc:GAP + metacyc:NAD + metacyc:Pi ⇌ metacyc:DPG + metacyc:NADH + metacyc:PROTON in the cell. metacyc:GAPOXNPHOSPHN-RXN, no gene assigned.
- metacyc:NADPH + metacyc:PROTON + metacyc:CPD-14281 → metacyc:NADP + metacyc:CPD-10279 in the cell. metacyc:RXN-13307, no gene assigned.
- 2 metacyc:OXYGEN-MOLECULE + 2 metacyc:NADPH + 2 metacyc:PROTON + 2 metacyc:ARG ⇌ 2 metacyc:CPD-13518 + 2 metacyc:WATER + 2 metacyc:NADP in the cell. metacyc:RXN-13564, no gene assigned.
- metacyc:PHOSPHATIDYLCHOLINE + metacyc:WATER ⇌ metacyc:2-Lysophosphatidylcholines + metacyc:LINOLENIC_ACID in the cell. metacyc:RXN-1501, no gene assigned.
- metacyc:ATP + metacyc:CO-A + metacyc:LINOLENIC_ACID → metacyc:AMP + metacyc:PPI + metacyc:LINOLENOYL-COA in the cell. metacyc:LINOLENOYL-RXN, no gene assigned.
- metacyc:PROTON + metacyc:LINOLENOYL-COA + metacyc:MALONYL-COA → metacyc:CO-A + metacyc:CPD-14422 + metacyc:CARBON-DIOXIDE in the cell. metacyc:RXN-13441, no gene assigned.
- metacyc:L-ALPHA-ALANINE + metacyc:PROTON + metacyc:CPD-558 ⇌ metacyc:CO-A + metacyc:CARBON-DIOXIDE + metacyc:8-AMINO-7-OXONONANOATE in the cell. metacyc:7KAPSYN-RXN, no gene assigned.
- metacyc:S-ADENOSYLMETHIONINE + metacyc:8-AMINO-7-OXONONANOATE ⇌ metacyc:S-ADENOSYL-4-METHYLTHIO-2-OXOBUTANOATE + metacyc:DIAMINONONANOATE in the cell. metacyc:DAPASYN-RXN, no gene assigned.
- metacyc:PYRUVATE + metacyc:PROTON + metacyc:THIAMINE-PYROPHOSPHATE ⇌ metacyc:2-ALPHA-HYDROXYETHYL-THPP + metacyc:CARBON-DIOXIDE in the cell. metacyc:RXN-12583, no gene assigned.
- metacyc:Pyruvate-dehydrogenase-lipoate + metacyc:2-ALPHA-HYDROXYETHYL-THPP ⇌ metacyc:Pyruvate-dehydrogenase-acetylDHlipoyl + metacyc:THIAMINE-PYROPHOSPHATE in the cell. metacyc:RXN-12508, no gene assigned.
- metacyc:Pyruvate-dehydrogenase-lipoate + metacyc:PYRUVATE + metacyc:PROTON ⇌ metacyc:Pyruvate-dehydrogenase-acetylDHlipoyl + metacyc:CARBON-DIOXIDE in the cell. metacyc:RXN0-1134, no gene assigned.
- metacyc:PROTON + metacyc:1-CARBOXYVINYL-CARBOXYPHOSPHONATE ⇌ metacyc:CARBON-DIOXIDE + metacyc:3-HYDROHYDROXYPHOSPHORYLPYRUVATE in the cell. metacyc:2.7.8.23-RXN, no gene assigned.
- metacyc:HIS + metacyc:PROTON ⇌ metacyc:CARBON-DIOXIDE + metacyc:HISTAMINE in the cell. metacyc:HISTIDINE-DECARBOXYLASE-RXN, no gene assigned.
- 3 metacyc:PROTON + metacyc:STEAROYL-COA + metacyc:MALONYL-COA + 2 metacyc:NADH-P-OR-NOP ⇌ 2 metacyc:NAD-P-OR-NOP + metacyc:CO-A + metacyc:CPD-9965 + metacyc:WATER + metacyc:CARBON-DIOXIDE in the cell. metacyc:ICOSANOYL-COA-SYNTHASE-RXN, no gene assigned.
- metacyc:WATER + metacyc:1-4-beta-Xylan → metacyc:1-4-D-xylooligosaccharides in the cell. metacyc:3.2.1.8-RXN, no gene assigned.
- metacyc:1-4-D-xylooligosaccharides + metacyc:WATER → metacyc:BETA-D-XYLOSE in the cell. metacyc:3.2.1.37-RXN, no gene assigned.
- metacyc:WATER + metacyc:CPD-13717 → metacyc:PYRUVATE + 2 metacyc:PROTON + metacyc:SELENOHOMOCYSTEINE + metacyc:AMMONIA in the cell. metacyc:RXN-12729, no gene assigned.
- metacyc:D-ALANINE + metacyc:OXYGEN-MOLECULE + metacyc:WATER ⇌ metacyc:PROTON + metacyc:PYRUVATE + metacyc:AMMONIA + metacyc:HYDROGEN-PEROXIDE in the cell. metacyc:RXN-8672, no gene assigned.
- metacyc:CPD-68 + metacyc:WATER ⇌ metacyc:2-OXOBUTANOATE + metacyc:AMMONIA + metacyc:PROTON in the cell. metacyc:4.1.99.4-RXN, no gene assigned.
- metacyc:PROTON + metacyc:AMMONIA ⇌ metacyc:AMMONIUM in the cell. metacyc:RXN-11811, no gene assigned.
- metacyc:2-Aminobutyrate + metacyc:WATER ⇌ metacyc:2-OXOBUTANOATE + 2 metacyc:PROTON + metacyc:AMMONIUM in the cell. metacyc:RXN-14033, no gene assigned.
- metacyc:PROTON + metacyc:CPD-12287 + metacyc:HYDROGEN-PEROXIDE + metacyc:RH ⇌ 2 metacyc:WATER + metacyc:Bromide in the cell. metacyc:RXN-11329, no gene assigned.
- metacyc:RNA-Holder + metacyc:WATER ⇌ metacyc:3-phosphooligonucleotides + metacyc:3-Prime-Ribonucleoside-Monophosphates in the cell. metacyc:3.1.27.5-RXN, no gene assigned.
- metacyc:Polynucleotide-Holder + metacyc:WATER ⇌ metacyc:3-phosphooligonucleotides + metacyc:3-Prime-Ribonucleoside-Monophosphates in the cell. metacyc:3.1.31.1-RXN, no gene assigned.
- metacyc:RNA-Holder + metacyc:WATER ⇌ metacyc:3-phosphooligonucleotides + metacyc:3-Prime-Ribonucleoside-Monophosphates in the cell. metacyc:3.1.27.1-RXN, no gene assigned.
- metacyc:CPD-11518 + metacyc:WATER → metacyc:CPD-11519 in the cell. metacyc:RXN-10697, no gene assigned.
- metacyc:NAD + metacyc:CPD-11519 → metacyc:NADH + metacyc:CPD-11520 + metacyc:PROTON in the cell. metacyc:RXN-10698, no gene assigned.
- metacyc:CPD-11520 + metacyc:CO-A → metacyc:ACETYL-COA + metacyc:CPD-11521 in the cell. metacyc:RXN-10699, no gene assigned.
- metacyc:BUTYRYL-COA + metacyc:ACETYL-COA → metacyc:K-HEXANOYL-COA + metacyc:CO-A in the cell. metacyc:RXN-12565, no gene assigned.
- metacyc:CPD66-39 + metacyc:ATP + metacyc:CO-A → metacyc:Saturated-Fatty-Acyl-CoA + metacyc:AMP + metacyc:PPI in the cell. metacyc:ACYLCOASYN-RXN, no gene assigned.
- metacyc:ATP + metacyc:AMP ⇌ 2 metacyc:ADP in the cell. metacyc:ADENYL-KIN-RXN, no gene assigned.
- metacyc:Long-Chain-Polyphosphate + metacyc:ATP ⇌ metacyc:Long-Chain-Polyphosphate + metacyc:ADP in the cell. metacyc:POLYPHOSPHATE-KINASE-RXN, no gene assigned.
- metacyc:IDP + metacyc:ATP ⇌ metacyc:ADP + metacyc:ITP in the cell. metacyc:RXN-14120, no gene assigned.
- metacyc:ATP + metacyc:L-ASPARTATE ⇌ metacyc:ADP + metacyc:L-BETA-ASPARTYL-P in the cell. metacyc:ASPARTATEKIN-RXN, no gene assigned.
- metacyc:ATP + metacyc:CPD-499 ⇌ metacyc:CPD-641 + metacyc:ADP in the cell. metacyc:PHOSPHOMEVALONATE-KINASE-RXN, no gene assigned.
- metacyc:ATP + metacyc:CPD0-2231 ⇌ metacyc:DITP + metacyc:ADP in the cell. metacyc:RXN-14228, no gene assigned.
- metacyc:DITP + metacyc:WATER → metacyc:DIMP + metacyc:PROTON + metacyc:PPI in the cell. metacyc:RXN0-1602, no gene assigned.
- metacyc:OXYGEN-MOLECULE + metacyc:NADPH + metacyc:PROTON + metacyc:CPD-8134 → metacyc:CPD-4161 + 2 metacyc:WATER + metacyc:NADP in the cell. metacyc:RXN-8352, no gene assigned.
- metacyc:WATER + metacyc:DNA-With-Pyrimidine-Dimers ⇌ metacyc:DNA-containing-abasic-Sites in the cell. metacyc:3.2.2.17-RXN, no gene assigned.
- metacyc:DNA-containing-abasic-Sites ⇌ metacyc:5-Phosphopolynucleotides + metacyc:3-terminal-unsaturated-sugars in the cell. metacyc:4.2.99.18-RXN, no gene assigned.
- metacyc:SPERMINE + metacyc:OXYGEN-MOLECULE + metacyc:WATER → metacyc:HYDROGEN-PEROXIDE + metacyc:CPD-6121 + metacyc:CPD-313 in the cell. metacyc:RXN-6421, no gene assigned.
- metacyc:OXYGEN-MOLECULE + metacyc:WATER + metacyc:CPD-313 → metacyc:PROTON + metacyc:CPD-6082 + metacyc:HYDROGEN-PEROXIDE + metacyc:AMMONIA in the cell. metacyc:RXN-6381, no gene assigned.
- metacyc:Nitriles + 2 metacyc:WATER ⇌ metacyc:Carboxylates + metacyc:AMMONIA + metacyc:PROTON in the cell. metacyc:3.5.5.1-RXN, no gene assigned.
- metacyc:PHE + metacyc:NAD + metacyc:WATER ⇌ metacyc:NADH + metacyc:PHENYL-PYRUVATE + 2 metacyc:PROTON + metacyc:AMMONIA in the cell. metacyc:PHENYLALANINE-DEHYDROGENASE-RXN, no gene assigned.
- 2 metacyc:ATP + metacyc:HCO3 + metacyc:AMMONIA ⇌ metacyc:PROTON + 2 metacyc:ADP + metacyc:CARBAMOYL-P + metacyc:Pi in the cell. metacyc:RXN-13202, no gene assigned.
- metacyc:GLN + metacyc:HCO3 + metacyc:WATER + 2 metacyc:ATP ⇌ 2 metacyc:ADP + 2 metacyc:PROTON + metacyc:Pi + metacyc:CARBAMOYL-P + metacyc:GLT in the cell. metacyc:CARBPSYN-RXN, no gene assigned.
- metacyc:L-ORNITHINE + metacyc:CARBAMOYL-P ⇌ metacyc:L-CITRULLINE + metacyc:PROTON + metacyc:Pi in the cell. metacyc:ORNCARBAMTRANSFER-RXN, no gene assigned.
- metacyc:ATP + metacyc:WATER ⇌ metacyc:ADP + metacyc:Pi + metacyc:PROTON in the cell. metacyc:RXN-11135, no gene assigned.
- metacyc:TTP + 2 metacyc:WATER ⇌ metacyc:TMP + 2 metacyc:Pi + 2 metacyc:PROTON in the cell. metacyc:RXN-14200, no gene assigned.
- metacyc:DUTP + metacyc:WATER ⇌ metacyc:DUDP + metacyc:Pi + metacyc:PROTON in the cell. metacyc:RXN-14219, no gene assigned.
- metacyc:ATP + metacyc:L-ASPARTATE + metacyc:PHOSPHORIBOSYL-CARBOXY-AMINOIMIDAZOLE ⇌ metacyc:PROTON + metacyc:Pi + metacyc:P-RIBOSYL-4-SUCCCARB-AMINOIMIDAZOLE + metacyc:ADP in the cell. metacyc:SAICARSYN-RXN, no gene assigned.
- metacyc:P-RIBOSYL-4-SUCCCARB-AMINOIMIDAZOLE ⇌ metacyc:AICAR + metacyc:FUM in the cell. metacyc:AICARSYN-RXN, no gene assigned.
- metacyc:SUC + metacyc:NAD ⇌ metacyc:FUM + metacyc:PROTON + metacyc:NADH in the cell. metacyc:FUMARATE-REDUCTASE-NADH-RXN, no gene assigned.
- metacyc:S-ADENOSYLMETHIONINE + metacyc:CPD-8578 ⇌ metacyc:ADENOSYL-HOMO-CYS + metacyc:CPD-8579 + metacyc:PROTON in the cell. metacyc:HISTONE-LYSINE-N-METHYLTRANSFERASE-RXN, no gene assigned.
- metacyc:Secondary-Alcohols + metacyc:NAD ⇌ metacyc:LONG-CHAIN-KETONE + metacyc:PROTON + metacyc:NADH in the cell. metacyc:RXN-12448, no gene assigned.
- metacyc:CPD-12452 + metacyc:NADH + metacyc:PROTON → metacyc:NAD + metacyc:CPD-12451 in the cell. metacyc:RXN-11472, no gene assigned.
- metacyc:NAD + metacyc:HISTIDINOL → metacyc:NADH + metacyc:PROTON + metacyc:HISTIDINAL in the cell. metacyc:HISTOLDEHYD-RXN, no gene assigned.
- metacyc:NAD + metacyc:HISTIDINAL + metacyc:WATER → metacyc:HIS + metacyc:NADH + 2 metacyc:PROTON in the cell. metacyc:HISTALDEHYD-RXN, no gene assigned.
- metacyc:NADH-P-OR-NOP + metacyc:3-DEHYDRO-SHIKIMATE + metacyc:PROTON → metacyc:NAD-P-OR-NOP + metacyc:SHIKIMATE in the cell. metacyc:RXN-7968, no gene assigned.
- metacyc:Quinones + metacyc:SHIKIMATE → metacyc:3-DEHYDRO-SHIKIMATE + metacyc:Reduced-Quinones in the cell. metacyc:SHIKIMATE-PQQ-RXN, no gene assigned.
- metacyc:NADP + metacyc:SHIKIMATE ⇌ metacyc:NADPH + metacyc:PROTON + metacyc:3-DEHYDRO-SHIKIMATE in the cell. metacyc:SHIKIMATE-5-DEHYDROGENASE-RXN, no gene assigned.
- metacyc:CPD66-23 + metacyc:NAD ⇌ metacyc:NADH + metacyc:PROTON + metacyc:CPD66-27 in the cell. metacyc:RXN66-350, no gene assigned.
- metacyc:OXYGEN-MOLECULE + metacyc:CPD-4186 + metacyc:PROTON + metacyc:NADH-P-OR-NOP → metacyc:NAD-P-OR-NOP + 2 metacyc:WATER + metacyc:CPD-4187 in the cell. metacyc:1.14.21.6-RXN, no gene assigned.
- metacyc:Acceptor + metacyc:GLYCERALD + metacyc:WATER → metacyc:Donor-H2 + metacyc:PROTON + metacyc:GLYCERATE in the cell. metacyc:GLYCERALDEHYDE-DEHYDRO-RXN, no gene assigned.
- metacyc:NADPH + metacyc:PROTON + metacyc:INDOLE_PYRUVATE + metacyc:OXYGEN-MOLECULE → metacyc:INDOLE ACETATE AUXIN + metacyc:CARBON-DIOXIDE + metacyc:WATER + metacyc:NADP in the cell. metacyc:RXNDQC-2, no gene assigned.
- metacyc:1-PHOSPHATIDYL-1D-MYO-INOSITOL-35-BISPH + metacyc:WATER → metacyc:Pi + metacyc:CPD-177 in the cell. metacyc:RXN-10938, no gene assigned.
- metacyc:ATP + metacyc:CU+2 + metacyc:WATER ⇌ metacyc:ADP + metacyc:CU+2 + metacyc:PROTON + metacyc:Pi in the cell. metacyc:TRANS-RXN-178, no gene assigned.
- metacyc:Myo-inositol-monophosphates + metacyc:WATER ⇌ metacyc:Pi + metacyc:MYO-INOSITOL in the cell. metacyc:RXN-10949, no gene assigned.
- metacyc:GTP + 2 metacyc:WATER ⇌ metacyc:GMP + 2 metacyc:Pi + 2 metacyc:PROTON in the cell. metacyc:RXN-14201, no gene assigned.
- metacyc:DUDP + metacyc:WATER ⇌ metacyc:DUMP + metacyc:Pi + metacyc:PROTON in the cell. metacyc:RXN-14220, no gene assigned.
- metacyc:ATP + metacyc:WATER ⇌ metacyc:ADP + metacyc:Pi + metacyc:PROTON in the cell. metacyc:3.6.3.52-RXN, no gene assigned.
- metacyc:GLN + metacyc:5-P-RIBOSYL-N-FORMYLGLYCINEAMIDE + metacyc:WATER + metacyc:ATP ⇌ metacyc:ADP + metacyc:5-PHOSPHORIBOSYL-N-FORMYLGLYCINEAMIDINE + metacyc:PROTON + metacyc:Pi + metacyc:GLT in the cell. metacyc:FGAMSYN-RXN, no gene assigned.
- metacyc:WATER + metacyc:CPD-535 ⇌ metacyc:Pi + metacyc:FRUCTOSE-6P in the cell. metacyc:3.1.3.46-RXN, no gene assigned.
- metacyc:ATP + metacyc:THF + metacyc:FORMATE ⇌ metacyc:ADP + metacyc:Pi + metacyc:10-FORMYL-THF in the cell. metacyc:FORMATETHFLIG-RXN, no gene assigned.
- metacyc:5-10-METHENYL-THF + metacyc:WATER ⇌ metacyc:PROTON + metacyc:10-FORMYL-THF in the cell. metacyc:METHENYLTHFCYCLOHYDRO-RXN, no gene assigned.
- metacyc:10-FORMYL-THF + metacyc:WATER → metacyc:PROTON + metacyc:THF + metacyc:FORMATE in the cell. metacyc:FORMYLTHFDEFORMYL-RXN, no gene assigned.
- metacyc:ATP + metacyc:5-PHOSPHO-RIBOSYL-GLYCINEAMIDE + metacyc:FORMATE → metacyc:5-P-RIBOSYL-N-FORMYLGLYCINEAMIDE + metacyc:PROTON + metacyc:Pi + metacyc:ADP in the cell. metacyc:GARTRANSFORMYL2-RXN, no gene assigned.
- metacyc:ATP + 3 metacyc:PROTON + metacyc:WATER ⇌ metacyc:ADP + 4 metacyc:PROTON + metacyc:Pi in the cell. metacyc:ATPSYN-RXN, no gene assigned.
- metacyc:CPD-6701 + metacyc:WATER ⇌ metacyc:Pi + metacyc:MYO-INOSITOL in the cell. metacyc:RXN-10953, no gene assigned.
- metacyc:Nucleoside-Triphosphates + 2 metacyc:WATER ⇌ metacyc:Nucleoside-Monophosphates + 2 metacyc:PROTON + 2 metacyc:Pi in the cell. metacyc:RXN-14024, no gene assigned.
- metacyc:GTP + metacyc:WATER ⇌ metacyc:GDP + metacyc:Pi + metacyc:PROTON in the cell. metacyc:3.6.5.6-RXN, no gene assigned.
- metacyc:ATP + metacyc:PROTON + metacyc:WATER ⇌ metacyc:ADP + metacyc:Pi + metacyc:PROTON in the cell. metacyc:3.6.3.6-RXN, no gene assigned.
- metacyc:ATP + metacyc:CPD-763 + metacyc:WATER ⇌ metacyc:PROTON + metacyc:Pi + metacyc:CPD-763 + metacyc:ADP in the cell. metacyc:3.6.3.16-RXN, no gene assigned.
- metacyc:Red-Glutaredoxins + metacyc:ARSENATE ⇌ metacyc:Ox-Glutaredoxins + metacyc:CPD-763 + metacyc:WATER in the cell. metacyc:RXN-982, no gene assigned.
- metacyc:WATER + metacyc:CPD0-1162 → metacyc:CPD0-1163 in the cell. metacyc:RXN0-5393, no gene assigned.
- metacyc:3-CARBOXY-3-HYDROXY-ISOCAPROATE ⇌ metacyc:WATER + metacyc:CPD-9451 in the cell. metacyc:3-ISOPROPYLMALISOM-RXN, no gene assigned.
- metacyc:WATER + metacyc:CPD-9451 → metacyc:2-D-THREO-HYDROXY-3-CARBOXY-ISOCAPROATE in the cell. metacyc:RXN-8991, no gene assigned.
- metacyc:2-D-THREO-HYDROXY-3-CARBOXY-ISOCAPROATE ⇌ metacyc:3-CARBOXY-3-HYDROXY-ISOCAPROATE in the cell. metacyc:RXN-13163, no gene assigned.
- metacyc:PHOSPHATIDYLCHOLINE + metacyc:WATER → metacyc:DIACYLGLYCEROL + metacyc:PHOSPHORYL-CHOLINE + metacyc:PROTON in the cell. metacyc:PHOSPHOLIPASE-C-RXN, no gene assigned.
- metacyc:CTP + metacyc:PROTON + metacyc:PHOSPHORYL-CHOLINE → metacyc:CDP-CHOLINE + metacyc:PPI in the cell. metacyc:2.7.7.15-RXN, no gene assigned.
- metacyc:DIACYLGLYCEROL + metacyc:CDP-CHOLINE ⇌ metacyc:PHOSPHATIDYLCHOLINE + metacyc:CMP + metacyc:PROTON in the cell. metacyc:RXN-5781, no gene assigned.
- metacyc:OXYGEN-MOLECULE + metacyc:NADPH + metacyc:PROTON + metacyc:CPD-4568 → metacyc:NADP + 2 metacyc:WATER + metacyc:CPD-4573 in the cell. metacyc:RXN66-304, no gene assigned.
- metacyc:CPD-1863 + metacyc:WATER → metacyc:CPD-1881 + metacyc:PROTON + metacyc:GLC in the cell. metacyc:RXN-1444, no gene assigned.
- metacyc:NAD + metacyc:DIHYDROLIPOAMIDE ⇌ metacyc:NADH + metacyc:PROTON + metacyc:LIPOAMIDE in the cell. metacyc:DIHYDLIPOXN-RXN, no gene assigned.
- metacyc:MESO-DIAMINOPIMELATE + metacyc:PROTON → metacyc:LYS + metacyc:CARBON-DIOXIDE in the cell. metacyc:DIAMINOPIMDECARB-RXN, no gene assigned.
- metacyc:CPD-11444 ⇌ 4 metacyc:PROTON + 4 metacyc:CARBON-DIOXIDE + metacyc:COPROPORPHYRINOGEN_I in the cell. metacyc:RXN-10642, no gene assigned.
- metacyc:CARBON-DIOXIDE + metacyc:ACETYL-COA → metacyc:PROTON + metacyc:MALONYL-COA in the cell. metacyc:MALONYL-COA-DECARBOXYLASE-RXN, no gene assigned.
- metacyc:PROTON + metacyc:MALONYL-COA + metacyc:CPD-14018 → metacyc:CARBON-DIOXIDE + metacyc:CO-A + metacyc:CPD-14423 in the cell. metacyc:RXN-13442, no gene assigned.
- metacyc:NADH-P-OR-NOP + metacyc:PROTON + metacyc:CPD-14423 → metacyc:NAD-P-OR-NOP + metacyc:CPD-14424 in the cell. metacyc:RXN-13443, no gene assigned.
- metacyc:CPD-14424 → metacyc:WATER + metacyc:CPD-14425 in the cell. metacyc:RXN-13444, no gene assigned.
- 2 metacyc:PROTON + metacyc:CPD-14425 → metacyc:CPD-14426 in the cell. metacyc:RXN-13445, no gene assigned.
- metacyc:WATER + metacyc:CPD-14426 → metacyc:PROTON + metacyc:CPD-13792 + metacyc:CO-A in the cell. metacyc:RXN-13446, no gene assigned.
- metacyc:Donor-H2 + metacyc:OXYGEN-MOLECULE + metacyc:CPD-13792 → metacyc:CPD-10244 + metacyc:Acceptor + 2 metacyc:WATER in the cell. metacyc:RXN-12797, no gene assigned.
- metacyc:Aliphatic-Amines + metacyc:OXYGEN-MOLECULE + metacyc:WATER → metacyc:PROTON + metacyc:HYDROGEN-PEROXIDE + metacyc:AMMONIA + metacyc:Aldehydes in the cell. metacyc:AMINEOXID-RXN, no gene assigned.
- metacyc:GLT + metacyc:NADP + metacyc:WATER ⇌ metacyc:NADPH + 2 metacyc:PROTON + metacyc:AMMONIA + metacyc:2-KETOGLUTARATE in the cell. metacyc:GLUTDEHYD-RXN, no gene assigned.
- metacyc:HOMO-SER ⇌ metacyc:PROTON + metacyc:AMMONIA + metacyc:2-OXOBUTANOATE in the cell. metacyc:HOMOSERDEAM-RXN, no gene assigned.
- metacyc:L-CYSTATHIONINE + metacyc:WATER ⇌ metacyc:CYS + metacyc:2-OXOBUTANOATE + metacyc:PROTON + metacyc:AMMONIA in the cell. metacyc:CYSTAGLY-RXN, no gene assigned.
- metacyc:2-OXOBUTANOATE + 2 metacyc:PROTON + metacyc:AMMONIA + metacyc:SUC ⇌ metacyc:WATER + metacyc:O-SUCCINYL-L-HOMOSERINE in the cell. metacyc:METBALT-RXN, no gene assigned.
- metacyc:Alpha-D-Galactosides + metacyc:WATER ⇌ metacyc:ALPHA-D-GALACTOSE + metacyc:RH in the cell. metacyc:RXN-12088, no gene assigned.
- metacyc:ATP + metacyc:ALPHA-D-GALACTOSE ⇌ metacyc:ADP + metacyc:GALACTOSE-1P + metacyc:PROTON in the cell. metacyc:GALACTOKIN-RXN, no gene assigned.
- metacyc:NADPH + metacyc:PROTON + metacyc:L-GLUTAMATE-5-P → metacyc:L-GLUTAMATE_GAMMA-SEMIALDEHYDE + metacyc:NADP + metacyc:Pi in the cell. metacyc:GLUTSEMIALDEHYDROG-RXN, no gene assigned.
- metacyc:CPD-6702 + metacyc:WATER ⇌ metacyc:Pi + metacyc:MYO-INOSITOL in the cell. metacyc:RXN-10954, no gene assigned.
- metacyc:G3P + metacyc:WATER ⇌ metacyc:Pi + metacyc:GLYCERATE in the cell. metacyc:3-PHOSPHOGLYCERATE-PHOSPHATASE-RXN, no gene assigned.
- metacyc:ATP + metacyc:PYRUVATE + metacyc:Pi → metacyc:AMP + metacyc:PPI + metacyc:PROTON + metacyc:PHOSPHO-ENOL-PYRUVATE in the cell. metacyc:PYRUVATEORTHOPHOSPHATE-DIKINASE-RXN, no gene assigned.
- metacyc:2-PG ⇌ metacyc:WATER + metacyc:PHOSPHO-ENOL-PYRUVATE in the cell. metacyc:2PGADEHYDRAT-RXN, no gene assigned.
- metacyc:DATP + metacyc:PYRUVATE ⇌ metacyc:DADP + metacyc:PHOSPHO-ENOL-PYRUVATE + metacyc:PROTON in the cell. metacyc:RXN-14192, no gene assigned.